Reaction: (9S,10S)-9,10-dihydrophenanthrene-9,10-diol (MNXM6530) = (9R,10S)-9,10-epoxy-9,10-dihydrophenanthrene (MNXM739735) + H2O (WATER)
Mass and charge balanced.
Compounds:
- (9S,10S)-9,10-dihydrophenanthrene-9,10-diol (MNXM6530; chebi:28951), C14H12O2, charge 0, SMILES O[C@H]1C2=C(C=CC=C2)C2=C(C=CC=C2)[C@@H]1O
- (9R,10S)-9,10-epoxy-9,10-dihydrophenanthrene (MNXM739735; chebi:27950), C14H10O, charge 0, SMILES C1=CC=C2C(=C1)C1=C(C=CC=C1)[C@H]1O[C@@H]21
- H2O (WATER; mnx:WATER), H2O, charge 0, SMILES [H]O[H]

The same reaction in each source database:
- KEGG: Phenanthrene-9,10-oxide + H2O <=> trans-9(S),10(S)-Dihydrodiolphenanthrene
- ModelSEED: H2O + Phenanthrene-9,10-oxide = trans-9(S),10(S)-Dihydrodiolphenanthrene

Names: R05658
EC numbers: 3.3.2.-
Source identifiers: KEGG R05658, ModelSEED rxn03929
MetaNetX MNXR143558
